Caption: During cellular growth, pyrimidine sufficiency dictates whether S. aureus needs to turn on the de novo pyrimidine biosynthetic pathway. Pyrimidines promote SaeS kinase activity, in part, by promoting and maintaining cell envelope and membrane integrity. Under pyrimidine-limited conditions where S. aureus cannot synthesize pyrimidines de novo, cell envelope biosynthesis goes unchecked, resulting in increased LTA production, thickening of the cell wall, and formation of a bottleneck in phospholipid biosynthesis. This results in an unstable membrane due to accumulation of phospholipid precursors, including free fatty acids, that act to reduce SaeS kinase activity
Paper: Pyrimidine sufficiency is required for Sae two-component system signaling in Staphylococcus aureus. Dennis A. DiMaggio, et al. bioRxiv. 2025 Mar 20;NA(NA). PMC11957157, F6
Pathway figure: Working model for proposed mechanism by which pyrimidines promote SaeS kinase activity
